Glycogen biosynthesis in Yersinia pseudotuberculosis serotype I (strain IP32953)

Class: Glycan biosynthesis

Member: Glycogen synthase, gene glgA (YPTB3784), UniProt Q664I5, EC 2.4.1.21
  [(1->4)-alpha-D-glucosyl](n) + ADP-alpha-D-glucose = [(1->4)-alpha-D-glucosyl](n+1) + ADP + H(+) [RHEA:18189]
  Function: Synthesizes alpha-1,4-glucan chains using ADP-glucose.
  Evidence for the pathway: by sequence model
Member: 1,4-alpha-glucan branching enzyme GlgB, gene glgB (YPTB3787), UniProt Q664I2, EC 2.4.1.18
  Transfers a segment of a (1->4)-alpha-D-glucan chain to a primary hydroxy group in a similar glucan chain.
  Evidence for the pathway: by sequence model
Member: Glucose-1-phosphate adenylyltransferase, gene glgC (YPTB3785), UniProt Q664I4, EC 2.7.7.27
  alpha-D-glucose 1-phosphate + ATP + H(+) = ADP-alpha-D-glucose + diphosphate [RHEA:12120]
  Function: Involved in the biosynthesis of ADP-glucose, a building block required for the elongation reactions to produce glycogen. Catalyzes the reaction between ATP and alpha-D-glucose 1-phosphate (G1P) to produce pyrophosphate and ADP-Glc.
  Evidence for the pathway: by sequence model
